EC 6.3.4.15: biotin-[biotin carboxyl-carrier protein] ligase (BRENDA) (part 2 of 4)
Reaction: ATP + biotin + [biotin carboxyl-carrier protein]-L-lysine = AMP + diphosphate + [biotin carboxyl-carrier protein]-N6-biotinyl-L-lysine

Substrates and products (continued):
- ATP + biotin + apo-[acetyl-CoA:carbon-dioxide ligase (ADP-forming)] -> AMP + diphosphate + [acetyl-CoA:carbon-dioxide ligase (ADP-forming)] (biotinylation of the biotin carboxyl carrier protein subunit of acetyl-CoA carboxylase); Pyrococcus horikoshii, Pyrococcus horikoshii OT-3 [Bagautdinov 2005b]
- ATP + biotin + apo-[acetyl-CoA:carbon-dioxide ligase (ADP-forming)] -> AMP + diphosphate + [acetyl-CoA:carbon-dioxide ligase (ADP-forming)] (biotinylation site determination, overview); Magnetospirillum magneticum, Magnetospirillum magneticum AMB-1 [Maeda 2008]
- ATP + biotin + apo-[acetyl-CoA:carbon-dioxide ligase (ADP-forming)] -> AMP + diphosphate + [acetyl-CoA:carbon-dioxide ligase (ADP-forming)] (conformational changes occur upon biotin binding. Structure-function relationship, modelling, overview); Escherichia coli [Pendini 2008c]
- ATP + biotin + apo-[acetyl-CoA:carbon-dioxide ligase (ADP-forming)] -> AMP + diphosphate + [acetyl-CoA:carbon-dioxide ligase (ADP-forming)] (determination of the biotin domains of acetyl-CoA carboxylase, ACC); Candida albicans, Candida albicans CBF562 [Pendini 2008b]
- ATP + biotin + apo-[acetyl-CoA:carbon-dioxide ligase (ADP-forming)] -> AMP + diphosphate + [acetyl-CoA:carbon-dioxide ligase (ADP-forming)] (determination of the biotin domains of the pyruvate carboxylase, PC, of the organism, substrate is peptide fragment CaPC115 as GST-tagged recombinant protein, overview); Candida albicans, Candida albicans CBF562 [Pendini 2008b]
- ATP + biotin + apo-[acetyl-CoA:carbon-dioxide ligase (ADP-forming)] -> AMP + diphosphate + [acetyl-CoA:carbon-dioxide ligase (ADP-forming)] (incorporation of biotin into apo-carboxyl carrier protein, a subunit of acetyl-CoA carboxylase from E. coli); Homo sapiens [Landman 1996]
- ATP + biotin + apo-[acetyl-CoA:carbon-dioxide ligase (ADP-forming)] -> AMP + diphosphate + [acetyl-CoA:carbon-dioxide ligase (ADP-forming)] (overall reaction); Mycobacterium tuberculosis [Bennett 2008]
- ATP + biotin + apo-[acetyl-CoA:carbon-dioxide ligase (ADP-forming)] -> AMP + diphosphate + [acetyl-CoA:carbon-dioxide ligase (ADP-forming)] (structure-function relationship, modelling, overview); Pyrococcus horikoshii, Pyrococcus horikoshii OT-3 [Pendini 2008c]
- ATP + biotin + apo-[biotin carboxyl carrier protein] -> AMP + diphosphate + biotin carboxyl carrier protein (i.e. BCCP, substrate is the recombinantly expressed His-tagged biotinoyl domain, BCCP87, of Escherichia coli BCCP, binding pattern, overview); Homo sapiens [Lee 2010a]
- ATP + biotin + apo-[biotin carboxyl carrier protein] -> AMP + diphosphate + biotinylated biotin carboxyl carrier protein; Corynebacterium glutamicum, Corynebacterium glutamicum ATCC 13032 [Peters-Wendisch 2012]
- ATP + biotin + apo-[propionyl-CoA carboxylase] -> AMP + diphosphate + propionyl-CoA carboxylase; Homo sapiens [Zempleni 2009]
- ATP + biotin + Avi-tagged thioredoxin -> ? (biotin ligase site-specifically biotinylates a lysine side chain within a 15-amino acid acceptor peptide (also known as Avi-tag)); Escherichia coli, Escherichia coli AVB101 [Li 2012]
- ATP + biotin + BLAP -> AMP + diphosphate + biotinylated BLAP (BLAP, i.e. biotin/lipoyl attachment protein); Bacillus subtilis, Bacillus subtilis 168 [Henke 2014]
- ATP + biotin + C-terminal domain of apo-biotin carboxyl carrier protein -> AMP + diphosphate + biotinylated C-terminal domain of acetyl CoA carboxylase (Escherichia coli BPL biotinylates both the homologous BCCP domain BCCP87 and the corresponding domain from Mycobacterium tuberculosis); Escherichia coli [Purushothaman 2011]
- ATP + biotin + C-terminal domain of apo-biotin carboxyl carrier protein -> AMP + diphosphate + biotinylated C-terminal domain of apo-biotin carboxyl carrier protein (Mycobacterium tuberculosis BPL specifically biotinylates the homologous BCCP domain BCCP87, but not the Escherichia coli domain BCCP87); Mycobacterium tuberculosis [Purushothaman 2011]
- ATP + biotin + carboxyl carrier protein -> ? (the biotinylated product, holo biotin carboxyl carrier protein, forms a stable complex with the enzyme, which barely dissociates at room temperature); Sulfurisphaera tokodaii [Sueda 2009]
- ATP + biotin + CGGGSGGGSGLNDIFEAQKIEWH -> AMP + diphosphate + biotinylated CGGGSGGGSGLNDIFEAQKIEWH; Escherichia coli [Lu 2014]
- ATP + biotin + chimeric protein of glutathione S-transferase and green fluorescence protein with biotin carboxyl carrier proteinDelta100 -> ?; Sulfurisphaera tokodaii [Sueda 2009]
- ATP + biotin + fluorescein-labeled peptide 85-11 -> ADP + diphosphate + biotinyl-fluorescein-labeled peptide 85-11 (peptide 85-11 has the sequence MAGGLNDIFEAQKIEWHE with the lysine residue being targeted for biotinylation, development of a fluorescence polarization technology-based assay method, overview); Escherichia coli [Ng 2008]
- ATP + biotin + GLNDIFEAQKIEWH -> AMP + diphosphate + biotinylated GLNDIFEAQKIEWH (i.e. Schatz' peptide, synthetic biotinable minimal peptide); Escherichia coli [Purushothaman 2011]
- ATP + biotin + protein p67 -> AMP + diphosphate + biotinyl-protein p67; Bacillus subtilis, Escherichia coli, Homo sapiens, Saccharomyces cerevisiae, Leuconostoc mesenteroides, Trypanosoma cruzi, Methanocaldococcus jannaschii, Cutibacterium acnes, Pyrococcus horikoshii [Slavoff 2008]
- ATP + biotin + PyC-77 -> AMP + diphosphate + biotinylated PyC-77 (Pyc-77, i.e. pyruvate carboxylase biotin attachment domain); Bacillus subtilis, Bacillus subtilis 168 [Henke 2014]
- ATP + biotin + yeast acceptor peptide -> ?; Saccharomyces cerevisiae [Chen 2007]
- ATP + cis-propargyl biotin + apo-[acetyl-CoA:carbon-dioxide ligase (ADP-forming)] -> AMP + diphosphate + cis-propargyl bioti-containing [acetyl-CoA:carbon-dioxide ligase (ADP-forming)]; Pyrococcus horikoshii [Slavoff 2008]
- ATP + cis-propargyl biotin + apo-[acetyl-CoA:carbon-dioxide ligase (ADP-forming)] -> AMP + diphosphate + cis-propargyl biotin-containing [acetyl-CoA:carbon-dioxide ligase (ADP-forming)]; Saccharomyces cerevisiae [Slavoff 2008]
- ATP + desthiobiotin + CGGGSGGGSGLNDIFEAQKIEWH -> AMP + diphosphate + desthiobiotinylated CGGGSGGGSGLNDIFEAQKIEWH; Escherichia coli [Lu 2014]
- ATP + desthiobiotin azide + apo-[acetyl-CoA:carbon-dioxide ligase (ADP-forming)] -> AMP + diphosphate + desthiobiotin azide-containing [acetyl-CoA:carbon-dioxide ligase (ADP-forming)]; Pyrococcus horikoshii [Slavoff 2008]
- avitag-tagged maltose-binding protein + biotin + ATP -> maltose-binding protein-avitag-biotin + AMP + diphosphate (recombinant avitag-tagged maltose-binding protein); Escherichia coli [Parthasarathy 2005]
- avitagged BirA + biotin + biotin + ATP -> BirA-avitag-biotin + AMP + diphosphate (the recombinant avitagged enzyme biotinylates itself at the avitag sequence); Escherichia coli [Parthasarathy 2005]
- biotin + ATP + apo-[acetyl-CoA:carbon-dioxide ligase (ADP-forming)] <=> AMP + diphosphate + [acetyl-CoA:carbon-dioxide ligase (ADP-forming)] (catalyzes the covalent attachment of the biotin prosthetic group to a specific lysine of the biotin carboxyl carrier domain of biotin-dependent carboxylases in a two-step reaction); Escherichia coli [Chapman-Smith 2001]
- biotinyl-5'-AMP + apocarboxylase -> holocarboxylase + AMP (second half-reaction of BPL, the apocarboxylase is the biotin-carboxyl-carrier protein, which is carboxylated after biotin binding by the biotin carboxylase, EC 6.3.4.14); Mycobacterium tuberculosis [Bennett 2008]
- D-biotin + ATP -> biotinyl-5'-AMP + diphosphate (first half-reaction of BPL); Mycobacterium tuberculosis [Bennett 2008]

Cofactors:
- no activity with GTP; Mycobacterium tuberculosis [Bennett 2008]
- no activity with biotin analogues desthiobiotin azide, cis-propargyl biotin, trans-propargyl biotin, iminobiotin, diaminobiotin, nitrobenzoxadiazole gamma-butyric acid, iodouracil valeric acid, thiouracil valeric acid; Bacillus subtilis, Escherichia coli, Homo sapiens, Leuconostoc mesenteroides, Trypanosoma cruzi, Methanocaldococcus jannaschii, Cutibacterium acnes [Slavoff 2008]
- no activity with biotin analogues desthiobiotin azide, trans-propargyl biotin, iminobiotin, diaminobiotin, nitrobenzoxadiazole gamma-butyric acid, iodouracil valeric acid, thiouracil valeric acid; Saccharomyces cerevisiae [Slavoff 2008]
- no activity with biotin analogues trans-propargyl biotin, iminobiotin, diaminobiotin, nitrobenzoxadiazole gamma-butyric acid, iodouracil valeric acid, thiouracil valeric acid; Pyrococcus horikoshii [Slavoff 2008]
- ATP; Escherichia coli, Pyrococcus horikoshii, Saccharomyces cerevisiae, Mycobacterium tuberculosis, Staphylococcus aureus, Magnetospirillum magneticum, Candida albicans, Homo sapiens, Bacillus subtilis, Giardia intestinalis, Leuconostoc mesenteroides, Trypanosoma cruzi, Methanocaldococcus jannaschii, Cutibacterium acnes, Corynebacterium glutamicum, Arabidopsis thaliana [Parthasarathy 2005, Bagautdinov 2005b, Choi-Rhee 2004, Streaker 2006, Chen 2007, Gupta 2008, Pendini 2008a, Ng 2008, Maeda 2008, Pendini 2008b, Pendini 2008c, Slavoff 2008, Bagautdinov 2008, Howarth 2008, Mize 2008, Lee 2010a, Zempleni 2009, Lee 2010b, Peters-Wendisch 2012, Soares da Costa 2012, Soares da Costa 2014, Li 2012, Pendini 2013, Chen 2013]
- ATP (binding structure, the solvent-exposed beta- and gamma-phosphates of ATP are located in the intersubunit cavity formed by the N- and C-terminal domains, the Arg40 residue from the conserved GXGRXG motif interacts with the carboxyl group of biotin and stabilizes the alpha- and beta-phosphates of the nucleotide, overview); Aquifex aeolicus [Tron 2009]
- ATP (dependent on); Mycobacterium tuberculosis [Bennett 2008]
- biotin; Pyrococcus horikoshii, Giardia intestinalis [Pendini 2008c, Slavoff 2008]
- biotin (bound to the biotin domain, structure, overview); Homo sapiens, Saccharomyces cerevisiae, Escherichia coli [Pendini 2008c]
- biotin (dependent on); Mycobacterium tuberculosis [Gupta 2008]
- biotin (dependent on, association of biotin and BPL is stabilized by 52 interactions, overview); Mycobacterium tuberculosis [Bennett 2008]
- biotin (highly specific for); Bacillus subtilis, Escherichia coli, Homo sapiens, Saccharomyces cerevisiae, Leuconostoc mesenteroides, Trypanosoma cruzi, Methanocaldococcus jannaschii, Cutibacterium acnes [Slavoff 2008]
- biotin (specific for); Pyrococcus horikoshii [Slavoff 2008]
- cis-propargyl biotin (can substitute for biotin); Saccharomyces cerevisiae, Pyrococcus horikoshii [Slavoff 2008]
- desthiobiotin azide (can substitute for biotin); Pyrococcus horikoshii [Slavoff 2008]

Metals and ions:
- Mg2+; Escherichia coli, Mycobacterium tuberculosis, Staphylococcus aureus, Magnetospirillum magneticum, Candida albicans, Homo sapiens, Saccharomyces cerevisiae, Pyrococcus horikoshii, Bacillus subtilis, Giardia intestinalis, Leuconostoc mesenteroides, Trypanosoma cruzi, Methanocaldococcus jannaschii, Cutibacterium acnes [Choi-Rhee 2004, Bennett 2008, Gupta 2008, Pendini 2008a, Ng 2008, Maeda 2008, Pendini 2008b, Pendini 2008c, Slavoff 2008, Bagautdinov 2008, Howarth 2008, Mize 2008, Lee 2010a, Zempleni 2009, Lee 2010b]
- Mg2+ (required); Staphylococcus aureus [Soares da Costa 2012]
- Mg2+ (required for activity); Staphylococcus aureus [Soares da Costa 2014]
- Mg2+ (the final step of the mechanism, the formation of biotinyl-5'-AMP, is Mg2+-dependent); Aquifex aeolicus [Tron 2009]

Inhibitors (-):
- (2'R,6'S)-9-[6'-([[N-(D-biotinoyl)sulfamoyl]oxy]methyl)morpholin-2'-yl]adenine (nucleoside-based inhibitor, KD value 0.324 nM); Mycobacterium tuberculosis [Bockman 2015]
- (3aS,4S,6aR)-4-(5-[1-[3-(naphthalen-2-yloxy)propyl]-1H-1,2,3-triazol-4-yl]pentyl)tetrahydro-1H-thieno[3,4-d]imidazol-2(3H)-one; Staphylococcus aureus [Soares da Costa 2012]
- (3aS,4S,6aR)-4-(5-[1-[4-(naphthalen-1-yloxy)butyl]-1H-1,2,3-triazol-4-yl]pentyl)tetrahydro-1H-thieno[3,4-d]imidazol-2(3H)-one; Staphylococcus aureus [Soares da Costa 2012]
- (3aS,4S,6aR)-4-(5-[1-[4-(naphthalen-2-yloxy)butyl]-1H-1,2,3-triazol-4-yl]pentyl)tetrahydro-1H-thieno[3,4-d]imidazol-2(3H)-one; Staphylococcus aureus [Soares da Costa 2012]
- (3aS,4S,6aR)-4-[-[1-[[(2R,3S,4R,5R)-5-(6-aminopurin-9-yl)-3,4-dihydroxytetrahydrofuran-2-yl]methyl]triazol-4-yl]pentyl]-1,3,3a,4,6,6ahexahydrothieno[3,4-d]imidazol-2-one (competitive inhibitor); Staphylococcus aureus [Soares da Costa 2012]
- (3aS,4S,6aR)-4-[4-[1-[[(3aR,4R,6R,6aR)-4-(6-aminopurin-9-yl)-2,2-dimethyl-3a,4,6,6a-tetrahydrofuro[3,4-d][1,3]dioxol-6-yl]methyl]triazol-4-yl]butyl]-1,3,3a,4,6,6a-hexa hydrothieno[3,4-d]imidazol-2-one; Staphylococcus aureus [Soares da Costa 2012]
- (3aS,4S,6aR)-4-[5-[1-(4-phenoxybutyl)-1H-1,2,3-triazol-4-yl]pentyl]tetrahydro-1H-thieno[3,4-d]imidazol-2(3H)-one; Staphylococcus aureus [Soares da Costa 2012]
- (3aS,4S,6aR)-4-[5-[1-[[(3aR,4R,6R,6aR)-4-(6-aminopurin-9-yl)-2,2-dimethyl-3a,4,6,6a-tetrahydrofuro[3,4-d][1,3]dioxol-6-yl]methyl]triazol-4-yl]pentyl]-1,3,3a,4,6,6a-hexa hydrothieno[3,4-d]imidazol-2-one; Staphylococcus aureus [Soares da Costa 2012]
- (3aS,4S,6aR)-4-[5-[3-[[(3aR,4R,6R,6aR)-4-(6-aminopurin-9-yl)-2,2-dimethyl-3a,4,6,6a-tetrahydrofuro[3,4-d][1,3]dioxol-6-yl]methyl]triazol-4-yl]pentyl]-1,3,3a,4,6,6a-hexahydrothieno[3,4-d]imidazol-2-one; Staphylococcus aureus [Soares da Costa 2012]
- (3aS,4S,6aR)-4-[6-[1-[[(3aR,4R,6R,6aR)-4-(6-aminopurin-9-yl)-2,2-dimethyl-3a,4,6,6a-tetrahydrofuro[3,4-d][1,3]dioxol-6-yl]methyl]triazol-4-yl]hexyl]-1,3,3a,4,6,6a-hexahydrothieno[3,4-d]imidazol-2-one; Staphylococcus aureus [Soares da Costa 2012]
- 2'-amino-5'-[N-(D-biotinoyl)sulfamoyl]amino-3',5'-dideoxyadenosine (nucleoside-based inhibitor, KD value 0.627 nM); Mycobacterium tuberculosis [Bockman 2015]
- 2-(4-[5-[(3aS,4S,6aR)-2-oxohexahydro-1H-thieno[3,4-d]imidazol-4-yl]pentyl]-1H-1,2,3-triazol-1-yl)ethyl 2,2-dimethylpropanoate; Staphylococcus aureus [Soares da Costa 2012]
- 3-(2-oxo-1,3-benzoxazol-3(2H)-yl)-N-phenylpropanamide (inhibitor identified by molecular docking, glide score -7.49, glide energy -40.64 kcal/mol); Staphylococcus aureus [Sam 2015]
- 5-chloro-3-[4-(4-[5-[(3aS,4S,6aR)-2-oxohexahydro-1H-thieno[3,4-d]imidazol-4-yl]pentyl]-1H-1,2,3-triazol-1-yl)butyl]-1,3-benzoxazol-2(3H)-one (not inhibitory to human enzyme at 0.08 mM); Staphylococcus aureus [Tieu 2014]
- 5-methyl-3-[3-(4-[5-[(3aS,4S,6aR)-2-oxohexahydro-1H-thieno[3,4-d]imidazol-4-yl]pentyl]-1H-1,2,3-triazol-1-yl)propyl]-1,3-benzoxazol-2(3H)-one; Staphylococcus aureus [Soares da Costa 2012]
- 5-methyl-3-[4-(4-[5-[(3aS,4S,6aR)-2-oxohexahydro-1H-thieno[3,4-d]imidazol-4-yl]pentyl]-1H-1,2,3-triazol-1-yl)butyl]-1,3-benzoxazol-2(3H)-one (competitive inhibitor versus biotin); Staphylococcus aureus [Soares da Costa 2012]
- 5-methyl-3-[4-(4-[5-[(3aS,4S,6aR)-2-oxohexahydro-1H-thieno[3,4-d]imidazol-4-yl]pentyl]-1H-1,2,3-triazol-1-yl)butyl]-1,3-benzoxazol-2(3H)-one (not inhibitory to human enzyme at 0.08 mM); Staphylococcus aureus [Tieu 2014]
- 9-[2'-azido-5'-O-[N-(D-biotinoyl)sulfamoyl]-2'-deoxy-beta-D-arabinofuranosyl]adenine (nucleoside-based inhibitor, KD value 0.027 nM. Strongest binding inhibitor in series); Mycobacterium tuberculosis [Bockman 2015]
- ATP; Sulfurisphaera tokodaii [Sueda 2006]
- biotin acetylene (i.e. (3aS,4S,6aR)-4-hept-6-ynyl-1,3,3a,4,6,6a-hexahydrothieno[3,4-d]imidazol-2-one); Staphylococcus aureus [Soares da Costa 2014]
- biotinol-5'-AMP; Staphylococcus aureus [Soares da Costa 2012]
- biotinyl-5'-AMP (selective inhibitor); Staphylococcus aureus [Soares da Costa 2012]
- diphosphate (endproduct inhibition); Escherichia coli [Ng 2008]
- GLNDIFEAQKIEWH (i.e. Schatz' peptide, synthetic biotinable minimal peptide, competitively inhibits self-biotinylation); Escherichia coli [Purushothaman 2011]
- glycerol (inhibits the recombinant enzyme at 10%); Escherichia coli [Parthasarathy 2005]
- MgAMP (endproduct inhibition, mechanism of inhibition, overview); Escherichia coli [Ng 2008]
- N-(2-methylphenyl)-2-(2-oxo-1,3-benzoxazol-3(2H)-yl)acetamide (inhibitor identified by molecular docking, glide score -7.34, glide energy -37.68 kcal/mol); Staphylococcus aureus [Sam 2015]
- NaCl (inhibits the purified enzyme at 0.1 M, but not the immobilized enzyme in crude extract of recombinant yeast cells); Escherichia coli [Parthasarathy 2005]

Ki:
- 0.00009 mM for 5-methyl-3-[4-(4-[5-[(3aS,4S,6aR)-2-oxohexahydro-1H-thieno[3,4-d]imidazol-4-yl]pentyl]-1H-1,2,3-triazol-1-yl)butyl]-1,3-benzoxazol-2(3H)-one (wild type enzyme, at pH 7.5 and 37°C); Staphylococcus aureus [Soares da Costa 2012]
- 0.0003 mM for biotin acetylene (wild type enzyme, pH and temperature not specified in the publication); Staphylococcus aureus [Soares da Costa 2014]
- 0.00117 mM for (3aS,4S,6aR)-4-[-[1-[[(2R,3S,4R,5R)-5-(6-aminopurin-9-yl)-3,4-dihydroxytetrahydrofuran-2-yl]methyl]triazol-4-yl]pentyl]-1,3,3a,4,6,6ahexahydrothieno[3,4-d]imidazol-2-one (wild type enzyme, at pH 7.5 and 37°C); Staphylococcus aureus [Soares da Costa 2012]
- 0.0017 mM for (3aS,4S,6aR)-4-(5-[1-[4-(naphthalen-2-yloxy)butyl]-1H-1,2,3-triazol-4-yl]pentyl)tetrahydro-1H-thieno[3,4-d]imidazol-2(3H)-one (wild type enzyme, at pH 7.5 and 37°C); Staphylococcus aureus [Soares da Costa 2012]
- 0.0072 mM for biotin acetylene (mutant enzyme F123G, pH and temperature not specified in the publication); Staphylococcus aureus [Soares da Costa 2014]
- 0.0076 mM for biotin acetylene (mutant enzyme F123R, pH and temperature not specified in the publication); Staphylococcus aureus [Soares da Costa 2014]
- 0.01 mM for (3aS,4S,6aR)-4-(5-[1-[3-(naphthalen-2-yloxy)propyl]-1H-1,2,3-triazol-4-yl]pentyl)tetrahydro-1H-thieno[3,4-d]imidazol-2(3H)-one (Ki above 0.01 mM, wild type enzyme, at pH 7.5 and 37°C); Staphylococcus aureus [Soares da Costa 2012]
- 0.01 mM for (3aS,4S,6aR)-4-(5-[1-[4-(naphthalen-1-yloxy)butyl]-1H-1,2,3-triazol-4-yl]pentyl)tetrahydro-1H-thieno[3,4-d]imidazol-2(3H)-one (Ki above 0.01 mM, wild type enzyme, at pH 7.5 and 37°C); Staphylococcus aureus [Soares da Costa 2012]
- 0.01 mM for (3aS,4S,6aR)-4-[5-[1-(4-phenoxybutyl)-1H-1,2,3-triazol-4-yl]pentyl]tetrahydro-1H-thieno[3,4-d]imidazol-2(3H)-one (Ki above 0.01 mM, wild type enzyme, at pH 7.5 and 37°C); Staphylococcus aureus [Soares da Costa 2012]
- 0.01 mM for 2-(4-[5-[(3aS,4S,6aR)-2-oxohexahydro-1H-thieno[3,4-d]imidazol-4-yl]pentyl]-1H-1,2,3-triazol-1-yl)ethyl 2,2-dimethylpropanoate (Ki above 0.01 mM, wild type enzyme, at pH 7.5 and 37°C); Staphylococcus aureus [Soares da Costa 2012]
- 0.01 mM for 5-methyl-3-[3-(4-[5-[(3aS,4S,6aR)-2-oxohexahydro-1H-thieno[3,4-d]imidazol-4-yl]pentyl]-1H-1,2,3-triazol-1-yl)propyl]-1,3-benzoxazol-2(3H)-one (Ki above 0.01 mM, wild type enzyme, at pH 7.5 and 37°C); Staphylococcus aureus [Soares da Costa 2012]
- 0.36 mM for ATP (pH 8.0, 37°C, mutant enzyme A43G); Sulfurisphaera tokodaii [Sueda 2006]
- 0.62 mM for ATP (pH 8.0, 37°C, wild type enzyme); Sulfurisphaera tokodaii [Sueda 2006]

IC50:
- 0.00009 mM for 5-methyl-3-[4-(4-[5-[(3aS,4S,6aR)-2-oxohexahydro-1H-thieno[3,4-d]imidazol-4-yl]pentyl]-1H-1,2,3-triazol-1-yl)butyl]-1,3-benzoxazol-2(3H)-one (pH not specified in the publication, temperature not specified in the publication); Staphylococcus aureus [Tieu 2014]
- 0.0006 mM for 5-chloro-3-[4-(4-[5-[(3aS,4S,6aR)-2-oxohexahydro-1H-thieno[3,4-d]imidazol-4-yl]pentyl]-1H-1,2,3-triazol-1-yl)butyl]-1,3-benzoxazol-2(3H)-one (pH not specified in the publication, temperature not specified in the publication); Staphylococcus aureus [Tieu 2014]
- 8.24 mM for MgAMP (pH 8.0, 37°C); Escherichia coli [Ng 2008]

KM:
- isothermal titration calorimetry measurements of wild-type an dR40G mutant BPL with biotin and ATP, ATP and biotin binding are enthalpydriven with a favourable entropy change, overview; Aquifex aeolicus [Tron 2009]
- kinetic analysis; Escherichia coli [Ng 2008]
- thermodynamics; Mycobacterium tuberculosis [Bennett 2008]
- 0.000026 mM for biotin (pH 8.0, 37°C, mutant enzyme A43G); Sulfurisphaera tokodaii [Sueda 2006]
- 0.0002 mM for biotin (mutant K283E); Escherichia coli [Chapman-Smith 2001]
- 0.00027 mM for biotin (mutant K321E); Escherichia coli [Chapman-Smith 2001]
- 0.0003 mM for biotin (wild-type enzyme); Escherichia coli [Chapman-Smith 2001]
- 0.000424 mM for d-biotin (pH 8.0, 37°C); Mycobacterium tuberculosis [Bennett 2008]
- 0.00044 mM for [Sulfolobus tokodaii apo-biotin-carboxyl-carrier-protein]-lysine (pH 8.0, 70°C, wild type enzyme); Sulfurisphaera tokodaii [Sueda 2006]
- 0.00058 mM for [Sulfolobus tokodaii apo-biotin-carboxyl-carrier-protein]-lysine (pH 8.0, 70°C, mutant enzyme A43G); Sulfurisphaera tokodaii [Sueda 2006]
- 0.00058 mM for [Sulfolobus tokodaii apo-biotin-carboxyl-carrier-protein]-lysine (pH 8.0, 70°C, wild type enzyme); Sulfurisphaera tokodaii [Li 2006]
- 0.0006 mM for biotin (mutant K277E); Escherichia coli [Chapman-Smith 2001]
- 0.0007 mM for biotin (mutant R317E); Escherichia coli [Chapman-Smith 2001]
- 0.00101 mM for biotin (wild type enzyme, at pH 7.5 and 37°C); Staphylococcus aureus [Soares da Costa 2012]
- 0.00108 mM for biotin (mutant enzyme R125A, at pH 7.5 and 37°C); Staphylococcus aureus [Soares da Costa 2012]
- 0.00108 mM for biotin (mutant enzyme R125N, at pH 7.5 and 37°C); Staphylococcus aureus [Soares da Costa 2012]
- 0.00145 mM for biotin (pH 8.0, 37°C); Escherichia coli [Ng 2008]
- 0.0017 mM for desthiobiotin (wild-type, pH 8.3, 30°C); Escherichia coli [Lu 2014]
- 0.0025 mM for biotin (mutant R317E, wild-type BCCP biotin domain); Escherichia coli [Chapman-Smith 2001]
- 0.003 mM for biotin (wild-type, pH 8.3, 30°C); Escherichia coli [Lu 2014]
- 0.0033 mM for avitag-tagged maltose-binding protein (recombinant enzyme); Escherichia coli [Parthasarathy 2005]
- 0.0033 mM for biotin (mutant R317E, E147Kmutant BCCP biotin domain); Escherichia coli [Chapman-Smith 2001]
- 0.0035 mM for biotin (mutant K277E, wild-type BCCP biotin domain); Escherichia coli [Chapman-Smith 2001]
- 0.0043 mM for desthiobiotin (mutant M157T, pH 8.3, 30°C); Escherichia coli [Lu 2014]
- 0.0052 mM for apo-[acetyl-CoA:carbon-dioxide ligase (ADP-forming)] (pH 8.0, 37°C); Mycobacterium tuberculosis [Bennett 2008]
- 0.006 mM for biotin (mutant K321E, wild-type BCCP biotin domain); Escherichia coli [Chapman-Smith 2001]
- 0.0067 mM for desthiobiotin (mutant I11V/P85S/ M157T/K163E/I224T, pH 8.3, 30°C); Escherichia coli [Lu 2014]
- 0.007 mM for biotin (wild-type enzyme, wild-type BCCP biotin domain); Escherichia coli [Chapman-Smith 2001]
- 0.008 mM for biotin (mutant K283E, wild-type BCCP biotin domain); Escherichia coli [Chapman-Smith 2001]
- 0.009 mM for biotin (mutant K277E, E147Kmutant BCCP biotin domain); Escherichia coli [Chapman-Smith 2001]
- 0.011 mM for [Escherichia coli apo-biotin-carboxyl-carrier-protein]-L-lysine (pH 8.0, 37°C, wild type enzyme); Escherichia coli [Li 2006]
- 0.0112 mM for biotin (wild-type enzyme, E147Kmutant BCCP biotin domain); Escherichia coli [Chapman-Smith 2001]
- 0.013 mM for biotin (mutant K321E, E147Kmutant BCCP biotin domain); Escherichia coli [Chapman-Smith 2001]
- 0.015 mM for biotin (mutant K283E, E147Kmutant BCCP biotin domain); Escherichia coli [Chapman-Smith 2001]
- 0.018 mM for ATP (pH 8.0, 37°C, mutant enzyme A43G); Sulfurisphaera tokodaii [Sueda 2006]
- 0.0211 mM for ATP (pH 8.0, 37°C); Mycobacterium tuberculosis [Bennett 2008]
- 0.03 mM for [Sulfolobus tokodaii apo-biotin-carboxyl-carrier-protein mutant S136M]-lysine (pH 8.0, 37°C, wild type enzyme); Sulfurisphaera tokodaii [Li 2006]
- 0.063 mM for [Sulfolobus tokodaii apo-biotin-carboxyl-carrier-protein mutant S136M]-lysine (pH 8.0, 70°C, mutant enzyme A43G); Sulfurisphaera tokodaii [Sueda 2006]
- 0.101 mM for [Sulfolobus tokodaii apo-biotin-carboxyl-carrier-protein mutant S136M]-lysine (pH 8.0, 70°C, wild type enzyme); Sulfurisphaera tokodaii [Sueda 2006]
- 0.12 mM for [Escherichia coli apo-biotin-carboxyl-carrier-protein mutant M136S]-L-lysine (pH 8.0, 37°C, wild type enzyme); Escherichia coli [Li 2006]
- 0.13 mM for yeast acceptor peptide (at 25°C); Saccharomyces cerevisiae [Chen 2007]
- 0.18 mM for ATP (wild type enzyme, at pH 7.5 and 37°C); Staphylococcus aureus [Soares da Costa 2012]
- 0.2 mM for ATP (pH 8.0, 30°C); Mycobacterium tuberculosis [Ma 2014]
- 0.2 mM for ATP (wild-type enzyme); Escherichia coli [Chapman-Smith 2001]
- 0.22 mM for ATP (wild-type, pH 8.3, 30°C); Escherichia coli [Lu 2014]
- 0.25 mM for ATP (pH 8.0, 37°C); Escherichia coli [Ng 2008]
- 0.26 mM for biotin (reaction with ATP + apo-carboxyl carrier protein, a subunit of acetyl-CoA carboxylase from E. coli); Homo sapiens [Landman 1996]
- 0.28 mM for ATP (mutant K321E); Escherichia coli [Chapman-Smith 2001]
- 0.29 mM for ATP (mutant K283E); Escherichia coli [Chapman-Smith 2001]
- 0.35 mM for ATP (mutant enzyme R125N, at pH 7.5 and 37°C); Staphylococcus aureus [Soares da Costa 2012]
- 0.42 mM for ATP (mutant enzyme R125A, at pH 7.5 and 37°C); Staphylococcus aureus [Soares da Costa 2012]
- 1.37 mM for ATP (mutant K277E); Escherichia coli [Chapman-Smith 2001]
- 5.1 mM for ATP (mutant R317E); Escherichia coli [Chapman-Smith 2001]

References:
[Landman 1996] Landman, A.D.; Dakshinamurti, K. Enzymatic diagnosis of holocarboxylase synthetase deficiency using apo-carboxyl carrier protein as a substrate (1996), Clin. Chim. Acta, 251, 41-52.
[Chapman-Smith 2001] Chapman-Smith, A.; Mulhern, T.D.; Whelan, F.; Cronan, J.E., Jr.; Wallace, J.C. The C-terminal domain of biotin protein ligase from E. coli is required for catalytic activity (2001), Protein Sci., 10, 2608-2617.
[Parthasarathy 2005] Parthasarathy, R.; Bajaj, J.; Boder, E.T. An immobilized biotin ligase: surface display of Escherichia coli BirA on Saccharomyces cerevisiae (2005), Biotechnol. Prog., 21, 1627-1631.
[Bagautdinov 2005b] Bagautdinov, B.; Kuroishi, C.; Sugahara, M.; Kunishima, N. Crystal structures of biotin protein ligase from Pyrococcus horikoshii OT3 and its complexes: structural basis of biotin activation (2005), J. Mol. Biol., 353, 322-333.
[Choi-Rhee 2004] Choi-Rhee, E.; Schulman, H.; Cronan, J.E. Promiscuous protein biotinylation by Escherichia coli biotin protein ligase (2004), Protein Sci., 13, 3043-3050.
[Sueda 2006] Sueda, S.; Li, Y.Q.; Kondo, H.; Kawarabayasi, Y. Substrate specificity of archaeon Sulfolobus tokodaii biotin protein ligase (2006), Biochem. Biophys. Res. Commun., 344, 155-159.
[Streaker 2006] Streaker, E.D.; Beckett, D. The biotin regulatory system: kinetic control of a transcriptional switch (2006), Biochemistry, 45, 6417-6425.
[Chen 2007] Chen, I.; Choi, Y.A.; Ting, A.Y. Phage display evolution of a peptide substrate for yeast biotin ligase and application to two-color quantum dot labeling of cell surface proteins (2007), J. Am. Chem. Soc., 129, 6619-6625.
[Bennett 2008] Bennett, C.B.; Westmoreland, T.J.; Verrier, C.S.; Blanchette, C.A.; Sabin, T.L.; Phatnani, H.P.; Mishina, Y.V.; Huper, G.; Selim, A.L.; Madison, E.R.; Bailey, D.D.; Falae, A.I.; Galli, A.; Olson, J.A.; Greenleaf, A.L.; Marks, J.R. Yeast screens identify the RNA polymerase II CTD and SPT5 as relevant targets of BRCA1 interaction (2008), PLoS ONE, 3, e1448.
[Gupta 2008] Gupta, V.; Gupta, R.K.; Khare, G.; Surolia, A.; Salunke, D.M.; Tyagi, A.K. Crystallization and preliminary X-ray diffraction analysis of biotin acetyl-CoA carboxylase ligase (BirA) from Mycobacterium tuberculosis (2008), Acta Crystallogr. Sect. F, 64, 524-527.
[Pendini 2008a] Pendini, N.R.; Polyak, S.W.; Booker, G.W.; Wallace, J.C.; Wilce, M.C. Purification, crystallization and preliminary crystallographic analysis of biotin protein ligase from Staphylococcus aureus (2008), Acta Crystallogr. Sect. F, F64, 520-523.
[Ng 2008] Ng, B.; Polyak, S.W.; Bird, D.; Bailey, L.; Wallace, J.C.; Booker, G.W. Escherichia coli biotin protein ligase: characterization and development of a high-throughput assay (2008), Anal. Biochem., 376, 131-136.
[Maeda 2008] Maeda, Y.; Yoshino, T.; Takahashi, M.; Ginya, H.; Asahina, J.; Tajima, H.; Matsunaga, T. Noncovalent immobilization of streptavidin on in vitro- and in vivo-biotinylated bacterial magnetic particles (2008), Appl. Environ. Microbiol., 74, 5139-5145.
[Pendini 2008b] Pendini, N.R.; Bailey, L.M.; Booker, G.W.; Wilce, M.C.; Wallace, J.C.; Polyak, S.W. Biotin protein ligase from Candida albicans: expression, purification and development of a novel assay (2008), Arch. Biochem. Biophys., 479, 163-169.
[Pendini 2008c] Pendini, N.R.; Bailey, L.M.; Booker, G.W.; Wilce, M.C.; Wallace, J.C.; Polyak, S.W. Microbial biotin protein ligases aid in understanding holocarboxylase synthetase deficiency (2008), Biochim. Biophys. Acta, 1784, 973-982.
[Slavoff 2008] Slavoff, S.A.; Chen, I.; Choi, Y.; Ting, A.Y. Expanding the substrate tolerance of biotin ligase through exploration of enzymes from diverse species (2008), J. Am. Chem. Soc., 130, 1160-1162.
[Bagautdinov 2008] Bagautdinov, B.; Matsuura, Y.; Bagautdinova, S.; Kunishima, N. Protein biotinylation visualized by a complex structure of biotin protein ligase with a substrate (2008), J. Biol. Chem., 283, 14739-14750.
[Howarth 2008] Howarth, M.; Ting, A.Y. Imaging proteins in live mammalian cells with biotin ligase and monovalent streptavidin (2008), Nat. Protoc., 3, 534-545.
[Mize 2008] Mize, G.J.; Harris, J.E.; Takayama, T.K.; Kulman, J.D. Regulated expression of active biotinylated G-protein coupled receptors in mammalian cells (2008), Protein Expr. Purif., 57, 280-289.
[Lee 2010a] Lee, C.K.; Cheong, C.; Jeon, Y.H. Substrate recognition characteristics of human holocarboxylase synthetase for biotin ligation (2010), Biochem. Biophys. Res. Commun., 391, 455-460.
[Zempleni 2009] Zempleni, J.; Wijeratne, S.S.; Hassan, Y.I. Biotin (2009), Biofactors, 35, 36-46.
[Lee 2010b] Lee, C.K.; Cheong, C.; Jeon, Y.H. The N-terminal domain of human holocarboxylase synthetase facilitates biotinylation via direct interaction with the substrate protein (2010), FEBS Lett., 584, 675-680.
[Tron 2009] Tron, C.M.; McNae, I.W.; Nutley, M.; Clarke, D.J.; Cooper, A.; Walkinshaw, M.D.; Baxter, R.L.; Campopiano, D.J. Structural and functional studies of the biotin protein ligase from Aquifex aeolicus reveal a critical role for a conserved residue in target specificity (2009), J. Mol. Biol., 387, 129-146.
[Purushothaman 2011] Purushothaman, S.; Annamalai, K.; Tyagi, A.; Surolia, A. Diversity in functional organization of class I and class II biotin protein ligase (2011), PLoS ONE, 6, e16850.
[Sueda 2009] Sueda, S.; Tanaka, H.; Yamagishi, M. A biotin-based protein tagging system (2009), Anal. Biochem., 393, 189-195.
[Li 2006] Li, Y.Q.; Sueda, S.; Kondo, H.; Kawarabayasi, Y. A unique biotin carboxyl carrier protein in archaeon Sulfolobus tokodaii (2006), FEBS Lett., 580, 1536-1540.
[Peters-Wendisch 2012] Peters-Wendisch, P.; Stansen, K.C.; Goetker, S.; Wendisch, V.F. Biotin protein ligase from Corynebacterium glutamicum: role for growth and L: -lysine production (2012), Appl. Microbiol. Biotechnol., 93, 2493-2502.
[Soares da Costa 2012] Soares da Costa, T.P.; Tieu, W.; Yap, M.Y.; Pendini, N.R.; Polyak, S.W.; Sejer Pedersen, D.; Morona, R.; Turnidge, J.D.; Wallace, J.C.; Wilce, M.C.; Booker, G.W.; Abell, A.D. Selective inhibition of biotin protein ligase from Staphylococcus aureus (2012), J. Biol. Chem., 287, 17823-17832.
[Soares da Costa 2014] Soares da Costa, T.P.; Yap, M.Y.; Perugini, M.A.; Wallace, J.C.; Abell, A.D.; Wilce, M.C.; Polyak, S.W.; Booker, G.W. Dual roles of F123 in protein homodimerization and inhibitor binding to biotin protein ligase from Staphylococcus aureus (2014), Mol. Microbiol., 91, 110-120.
[Li 2012] Li, Y.; Sousa, R. Expression and purification of E. coli BirA biotin ligase for in vitro biotinylation (2012), Protein Expr. Purif., 82, 162-167.
[Pendini 2013] Pendini, N.R.; Yap, M.Y.; Traore, D.A.; Polyak, S.W.; Cowieson, N.P.; Abell, A.; Booker, G.W.; Wallace, J.C.; Wilce, J.A.; Wilce, M.C. Structural characterization of Staphylococcus aureus biotin protein ligase and interaction partners: an antibiotic target (2013), Protein Sci., 22, 762-773.
[Chen 2013] Chen, X.; Chou, H.H.; Wurtele, E.S. Holocarboxylase synthetase 1 physically interacts with histone H3 in Arabidopsis (2013), Scientifica, 2013, 983501.
[Tieu 2014] Tieu, W.; Jarrad, A.M.; Paparella, A.S.; Keeling, K.A.; Soares da Costa, T.P.; Wallace, J.C.; Booker, G.W.; Polyak, S.W.; Abell, A.D. Heterocyclic acyl-phosphate bioisostere-based inhibitors of Staphylococcus aureus biotin protein ligase (2014), Bioorg. Med. Chem. Lett., 24, 4689-4693 .
[Lu 2014] Lu, W.; Levy, M.; Kincaid, R.; Ellington, A. Directed evolution of the substrate specificity of biotin ligase (2014), Biotechnol. Bioeng., 111, 1071-1081 .
[Sam 2015] Sam, J.; Sharmila, J. Molecular docking of benzoxazolone and its derivatives against Staphylococcus aureus biotin protein ligase (2015), Int. J. Pharm. Sci. Rev. Res., 32, 72-76 .
[Bockman 2015] Bockman, M.R.; Kalinda, A.S.; Petrelli, R.; De la Mora-Rey, T.; Tiwari, D.; Liu, F.; Dawadi, S.; Nandakumar, M.; Rhee, K.Y.; Schnappinger, D.; Finzel, B.C.; Aldrich, C.C. Targeting Mycobacterium tuberculosis biotin protein ligase (MtBPL) with nucleoside-based bisubstrate adenylation inhibitors (2015), J. Med. Chem., 58, 7349-7369 .
[Henke 2014] Henke, S.; Cronan, J. Successful conversion of the Bacillus subtilis BirA group II biotin protein ligase into a group I ligase (2014), PLoS ONE, 9, e96757 .
[Ma 2014] Ma, Q.; Akhter, Y.; Wilmanns, M.; Ehebauer, M.T. Active site conformational changes upon reaction intermediate biotinyl-5-AMP binding in biotin protein ligase from Mycobacterium tuberculosis (2014), Protein Sci., 23, 932-939 .